Organism: Homo sapiens
Source: DisGeNet, disease

Members (4):
1. AVP, IFNG, OXT, TRPV4

Category: Hyponatremia